One subsystem of RECON1, a genome-scale metabolic model of Homo sapiens: 27 reactions and 6 genes.

- H2O + Heparan sulfate proteoglycan -> Protein-linked serine residue (glycosaminoglycan attachment site) + Heparan sulfate, free chain in the lysosome. Heparan sulfate proteoglycan protease, lysosome (endosome), no gene assigned.
- H2O + Heparan sulfate, free chain <-> H+ + Heparan sulfate, degradation product 1 + Sulfate in the lysosome. N-acetylglucosamine-6-sulfatase, lysosomal, encoded by GNS.
- H2O + Heparan sulfate, degradation product 1 -> H+ + Heparan sulfate, degradation product 2 + Sulfate in the lysosome. Heparan-N-sulfatase, lysosomal, encoded by SGSH.
- Acetyl-CoA [cytosol] + Heparan sulfate, degradation product 2 [lysosome] -> Coenzyme A [cytosol] + H+ [lysosome] + Heparan sulfate, degradation product 3 [lysosome]. Heparan-glucosaminide N-acetyltransferase, lysosomal, no gene assigned.
- H2O + Heparan sulfate, degradation product 3 -> N-Acetyl-D-glucosamine + Heparan sulfate, degradation product 4 in the lysosome. Alpha-N-acetylglucosaminidase, lysosomal, encoded by NAGLU.
- H2O + Heparan sulfate, degradation product 4 -> Heparan sulfate, degradation product 5 + L-Iduronate in the lysosome. Alpha-L-iduronidase, lysosomal, encoded by IDUA.
- H2O + Heparan sulfate, degradation product 5 <-> H+ + Heparan sulfate, degradation product 6 + Sulfate in the lysosome. N-acetylglucosamine-6-sulfatase, lysosomal, encoded by GNS.
- H2O + Heparan sulfate, degradation product 6 -> H+ + Heparan sulfate, degradation product 7 + Sulfate in the lysosome. Heparan-N-sulfatase, lysosomal, encoded by SGSH.
- Acetyl-CoA [cytosol] + Heparan sulfate, degradation product 7 [lysosome] -> Coenzyme A [cytosol] + H+ [lysosome] + Heparan sulfate, degradation product 8 [lysosome]. Heparan-glucosaminide N-acetyltransferase, lysosomal, no gene assigned.
- H2O + Heparan sulfate, degradation product 8 -> N-Acetyl-D-glucosamine + Heparan sulfate, degradation product 9 in the lysosome. Alpha-N-acetylglucosaminidase, lysosomal, encoded by NAGLU.
- H2O + Heparan sulfate, degradation product 9 -> D-Glucuronate + Heparan sulfate, degradation product 10 in the lysosome. Beta-glucuronidase, lysosomal, encoded by GUSB.
- H2O + Heparan sulfate, degradation product 10 <-> H+ + Heparan sulfate, degradation product 11 + Sulfate in the lysosome. N-acetylglucosamine-3-sulfatase, lysosomal, no gene assigned.
- H2O + Heparan sulfate, degradation product 11 <-> H+ + Heparan sulfate, degradation product 12 + Sulfate in the lysosome. N-acetylglucosamine-6-sulfatase, lysosomal, encoded by GNS.
- H2O + Heparan sulfate, degradation product 12 -> H+ + Heparan sulfate, degradation product 13 + Sulfate in the lysosome. Heparan-N-sulfatase, lysosomal, encoded by SGSH.
- Acetyl-CoA [cytosol] + Heparan sulfate, degradation product 13 [lysosome] -> Coenzyme A [cytosol] + H+ [lysosome] + Heparan sulfate, degradation product 14 [lysosome]. Heparan-glucosaminide N-acetyltransferase, lysosomal, no gene assigned.
- H2O + Heparan sulfate, degradation product 14 -> N-Acetyl-D-glucosamine + Heparan sulfate, degradation product 15 in the lysosome. Alpha-N-acetylglucosaminidase, lysosomal, encoded by NAGLU.
- H2O + Heparan sulfate, degradation product 15 -> H+ + Heparan sulfate, degradation product 16 + Sulfate in the lysosome. Iduronate-2-sulfatase, lysosomal, encoded by IDS or IDS.
- H2O + Heparan sulfate, degradation product 16 -> Heparan sulfate, degradation product 17 + L-Iduronate in the lysosome. Alpha-L-iduronidase, lysosomal, encoded by IDUA.
- H2O + Heparan sulfate, degradation product 17 <-> H+ + Heparan sulfate, degradation product 18 + Sulfate in the lysosome. N-acetylglucosamine-3-sulfatase, lysosomal, no gene assigned.
- H2O + Heparan sulfate, degradation product 18 -> H+ + Heparan sulfate, degradation product 19 + Sulfate in the lysosome. Heparan-N-sulfatase, lysosomal, encoded by SGSH.
- Acetyl-CoA [cytosol] + Heparan sulfate, degradation product 19 [lysosome] -> Coenzyme A [cytosol] + H+ [lysosome] + Heparan sulfate, degradation product 20 [lysosome]. Heparan-glucosaminide N-acetyltransferase, lysosomal, no gene assigned.
- H2O + Heparan sulfate, degradation product 20 -> N-Acetyl-D-glucosamine + Heparan sulfate, degradation product 21 in the lysosome. Alpha-N-acetylglucosaminidase, lysosomal, encoded by NAGLU.
- H2O + Heparan sulfate, degradation product 21 -> H+ + Heparan sulfate, degradation product 22 + Sulfate in the lysosome. Iduronate-2-sulfatase, lysosomal, encoded by IDS or IDS.
- H2O + Heparan sulfate, degradation product 22 -> Heparan sulfate, degradation product 23 + L-Iduronate in the lysosome. Alpha-L-iduronidase, lysosomal, encoded by IDUA.
- H2O + Heparan sulfate, degradation product 23 <-> H+ + Heparan sulfate, degradation product 24 + Sulfate in the lysosome. N-acetylglucosamine-3-sulfatase, lysosomal, no gene assigned.
- H2O + Heparan sulfate, degradation product 24 -> N-Acetyl-D-glucosamine + Heparan sulfate, degradation product 25 in the lysosome. Alpha-N-acetylglucosaminidase, lysosomal, encoded by NAGLU.
- 3 H2O + Heparan sulfate, degradation product 25 -> 2 D-Galactose + D-Glucuronate + D-Xylose in the lysosome. Degradation of proteoglycan linkage region, lysosomal, no gene assigned.

Subsystem: Heparan sulfate degradation